Organism: Homo sapiens

Receptors in cell-cell communication lists:
1. GRIA1 (Glutamate receptor 1): listed by CellChatDB v2; Glutamate signalling; non-protein signaling; PMID 24155668, 14612154
2. GRIA2 (Glutamate receptor 2): listed by CellChatDB v2; Glutamate signalling; non-protein signaling; PMID 24155668, 14612154
3. GRIA3 (Glutamate receptor 3): listed by CellChatDB v2; Glutamate signalling; non-protein signaling; PMID 24155668, 14612154
4. GRIA4 (Glutamate receptor 4): listed by CellChatDB v2; Glutamate signalling; non-protein signaling; PMID 24155668, 14612154
5. GRIK1 (Glutamate receptor ionotropic, kainate 1): listed by CellChatDB v2; Glutamate signalling; non-protein signaling; PMID 24155668, 14612154
6. GRIK1+GRIK4: listed by CellChatDB v2; Glutamate signalling; non-protein signaling; PMID 24155668, 31776169, 32594024
7. GRIK1+GRIK5: listed by CellChatDB v2; Glutamate signalling; non-protein signaling; PMID 24155668, 31776169, 32594024
8. GRIK2 (Glutamate receptor ionotropic, kainate 2): listed by CellChatDB v2; Glutamate signalling; non-protein signaling; PMID 24155668, 14612154
9. GRIK2+GRIK4: listed by CellChatDB v2; Glutamate signalling; non-protein signaling; PMID 24155668, 31776169, 32594024
10. GRIK2+GRIK5: listed by CellChatDB v2; Glutamate signalling; non-protein signaling; PMID 24155668, 31776169, 32594024
11. GRIK3 (Glutamate receptor ionotropic, kainate 3): listed by CellChatDB v2; Glutamate signalling; non-protein signaling; PMID 24155668, 14612154
12. GRIK3+GRIK4: listed by CellChatDB v2; Glutamate signalling; non-protein signaling; PMID 24155668, 31776169, 32594024
13. GRIK3+GRIK5: listed by CellChatDB v2; Glutamate signalling; non-protein signaling; PMID 24155668, 31776169, 32594024
14. GRIN1+GRIN2A: listed by CellChatDB v2; Glutamate signalling; non-protein signaling; PMID 24155668, 31776169, 32594024
15. GRIN1+GRIN2B: listed by CellChatDB v2; Glutamate signalling; non-protein signaling; PMID 24155668, 31776169, 32594024
16. GRIN1+GRIN2C: listed by CellChatDB v2; Glutamate signalling; non-protein signaling; PMID 24155668, 31776169, 32594024
17. GRIN1+GRIN2D: listed by CellChatDB v2; Glutamate signalling; non-protein signaling; PMID 24155668, 31776169, 32594024
18. GRM1 (Metabotropic glutamate receptor 1): listed by CellChatDB v2; Glutamate signalling; non-protein signaling; PMID 24155668, 14612154
19. GRM2 (Metabotropic glutamate receptor 2): listed by CellChatDB v2; Glutamate signalling; non-protein signaling; PMID 24155668, 14612154
20. GRM3 (Metabotropic glutamate receptor 3): listed by CellChatDB v2; Glutamate signalling; non-protein signaling; PMID 24155668, 14612154
21. GRM4 (Metabotropic glutamate receptor 4): listed by CellChatDB v2; Glutamate signalling; non-protein signaling; PMID 24155668, 14612154
22. GRM5 (Metabotropic glutamate receptor 5): listed by CellChatDB v2; Glutamate signalling; non-protein signaling; PMID 24155668, 14612154
23. GRM6 (Metabotropic glutamate receptor 6): listed by CellChatDB v2; Glutamate signalling; non-protein signaling; PMID 24155668, 14612154
24. GRM7 (Metabotropic glutamate receptor 7): listed by CellChatDB v2; Glutamate signalling; non-protein signaling; PMID 24155668, 14612154
25. GRM8 (Metabotropic glutamate receptor 8): listed by CellChatDB v2; Glutamate signalling; non-protein signaling; PMID 24155668, 14612154

Ligand: SLC1A3+GLS2